Reaction: NADH (MNXM10) + CO2 (MNXM13) + 4-methyl-2-oxopentanoate (MNXM404) = (2S)-2-isopropylmalate (MNXM730929) + NAD(+) (MNXM8)
Mass and charge balanced.
Compounds:
- NADH (MNXM10; chebi:57945), C21H27N7O14P2, charge -2, SMILES NC(=O)C1=CN([C@@H]2O[C@H](COP(=O)([O-])OP(=O)([O-])OC[C@H]3O[C@@H](N4C=NC5=C4N=CN=C5N)[C@H](O)[C@@H]3O)[C@@H](O)[C@H]2O)C=CC1
- CO2 (MNXM13; chebi:16526), CO2, charge 0, SMILES O=C=O
- 4-methyl-2-oxopentanoate (MNXM404; chebi:17865), C6H9O3, charge -1, SMILES CC(C)CC(=O)C(=O)[O-]
- (2S)-2-isopropylmalate (MNXM730929; chebi:1178), C7H10O5, charge -2, SMILES CC(C)[C@@](O)(CC(=O)[O-])C(=O)[O-]
- NAD(+) (MNXM8; chebi:57540), C21H26N7O14P2, charge -1, SMILES NC(=O)C1=CC=C[N+]([C@@H]2O[C@H](COP(=O)([O-])OP(=O)([O-])OC[C@H]3O[C@@H](N4C=NC5=C4N=CN=C5N)[C@H](O)[C@@H]3O)[C@@H](O)[C@H]2O)=C1

The same reaction in each source database:
- ModelSEED: NAD + 2-Isopropylmalate = NADH + CO2 + 4MOP
- VMH: Nicotinamide adenine dinucleotide + 3-Carboxy-3-hydroxy-4-methylpentanoate => Nicotinamide adenine dinucleotide - reduced + Carbon dioxide + 4-methyl-2-oxopentanoate

Names: 3-isopropylmalate dehydrogenase; LEU2

Source identifiers: ModelSEED rxn13022, VMH LEU2
MetaNetX MNXR137292
